How to Optimise Extended Adjuvant Treatment with Neratinib for Patients with Early HER2+ Breast Cancer
How to Optimise Extended Adjuvant Treatment with Neratinib for Patients with Early HER2+ Breast Cancer. Michael Untch, et al. Oncol Ther. 2021 Dec;9(2):297-309. PMC8593140, F1

Mechanism of action of neratinib on the HER2 pathway. ER oestrogen receptor; HER human epidermal growth factor receptor; HER2 human epidermal growth factor receptor 2. Figure reproduced with permission of Pierre Fabre
